# EREG
Organism: Homo sapiens
Protein name: Proepiregulin

Receptors in cell-cell communication lists:
1. EGFR (Epidermal growth factor receptor): listed by Baccin 2019 (via LIANA), CellCall (via LIANA), CellChatDB (via LIANA), CellChatDB v2, CellPhoneDB (via LIANA), CellPhoneDB v5, CellTalkDB, ConnectomeDB2025, Guide to Pharmacology (via LIANA), ICELLNET v2, LRdb, NicheNet v1, NicheNet v2, OmniPath ligrecextra, Pavlicev 2017, Qiao 2014, Ramilowski 2015, Raredon 2019, connectomeDB2020, iTALK; EGF signalling; secreted signaling; KEGG: hsa04012; Signaling by Epidermal growth factor; ligand-receptor; Growth factor: EGFR family; secreted ligand; literature supported; stimulation; EGF; PMID 9419975, 8626392, 28988771, 36202915, 36781849, 20513444, 35140400
2. ERBB4 (Receptor tyrosine-protein kinase erbB-4): listed by Baccin 2019 (via LIANA), CellCall (via LIANA), CellChatDB (via LIANA), CellChatDB v2, CellPhoneDB (via LIANA), CellPhoneDB v5, CellTalkDB, ConnectomeDB2025, Guide to Pharmacology (via LIANA), ICELLNET v2, LRdb, NicheNet v1, NicheNet v2, OmniPath ligrecextra, Pavlicev 2017, Qiao 2014, Ramilowski 2015, Raredon 2019, connectomeDB2020, iTALK; EGF signalling; secreted signaling; KEGG: hsa04012; Signaling by Epidermal growth factor; ligand-receptor; Growth factor: EGFR family; secreted ligand; literature supported; stimulation; EGF; PMID 9419975, 16829981, 22891299
3. ERBB3 (Receptor tyrosine-protein kinase erbB-3): listed by CellCall (via LIANA), CellTalkDB, LIANA consensus, LRdb, NicheNet v1, NicheNet v2, OmniPath ligrecextra, Ramilowski 2015, iTALK; putative; predicted; stimulation; PMID 32196115, 22891299, 16829981
4. ERBB2 (Receptor tyrosine-protein kinase erbB-2): listed by CellCall (via LIANA), CellTalkDB, LRdb, NicheNet v1, NicheNet v2, OmniPath ligrecextra, Ramilowski 2015, iTALK; putative; predicted; PMID 32196115
5. EGFR+ERBB2: listed by CellChatDB (via LIANA), CellChatDB v2, Cellinker (via LIANA), LIANA consensus, OmniPath ligrecextra; EGF signalling; secreted signaling; KEGG: hsa04012; PMID 9419975, 8626392
6. ERBB2+ERBB4: listed by CellChatDB (via LIANA), CellChatDB v2, Cellinker (via LIANA), LIANA consensus, OmniPath ligrecextra; EGF signalling; secreted signaling; KEGG: hsa04012; PMID 9419975